N-(5Z,8Z,11Z,14Z-eicosatetraenoyl)-1-(9Z-octadecenoyl)-sn-glycero-3-phosphoethanolamine + H2O = N-(5Z,8Z,11Z,14Z-eicosatetraenoyl)-ethanolamine + 1-(9Z-octadecenoyl)-sn-glycero-3-phosphate + H(+)
Rhea reaction RHEA:45544

Left side:
- N-(5Z,8Z,11Z,14Z-eicosatetraenoyl)-1-(9Z-octadecenoyl)-sn-glycero-3-phosphoethanolamine [N-arachidonoyl-1-oleoyl-sn-glycero-3-phosphoethanolamine(1−)]: CHEBI:85223; formula C43H75NO8P, charge -1; SMILES CCCCC/C=C\C/C=C\C/C=C\C/C=C\CCCC(=O)NCCOP(=O)([O-])OC[C@H](O)COC(=O)CCCCCCC/C=C\CCCCCCCC
- H2O [water]: CHEBI:15377; formula H2O, charge 0; SMILES O
Right side:
- N-(5Z,8Z,11Z,14Z-eicosatetraenoyl)-ethanolamine [anandamide]: CHEBI:2700; formula C22H37NO2, charge 0; SMILES CCCCC/C=C\C/C=C\C/C=C\C/C=C\CCCC(=O)NCCO
- 1-(9Z-octadecenoyl)-sn-glycero-3-phosphate [1-oleoyl-sn-glycero-3-phosphate(2−)]: CHEBI:74544; formula C21H39O7P, charge -2; SMILES CCCCCCCC/C=C\CCCCCCCC(=O)OC[C@@H](O)COP(=O)([O-])[O-]
- H(+) [hydron]: CHEBI:15378; formula H, charge 1; SMILES [H+]
Reaction SMILES (left to right): CCCCC/C=C\C/C=C\C/C=C\C/C=C\CCCC(=O)NCCOP(=O)([O-])OC[C@H](O)COC(=O)CCCCCCC/C=C\CCCCCCCC.[H]O[H]>>CCCCC/C=C\C/C=C\C/C=C\C/C=C\CCCC(=O)NCCO.CCCCCCCC/C=C\CCCCCCCC(=O)OC[C@@H](O)COP(=O)([O-])[O-].[H+]
Status: approved, chemically balanced.
Specific form of: N,1-diacyl-sn-glycero-3-phosphoethanolamine + H2O = an N-acylethanolamine + a 1-acyl-sn-glycero-3-phosphate + H(+) (RHEA:53164)

Enzymes curated in Swiss-Prot (10 proteins, 5 organisms):
- Homo sapiens (Human): NAPEPLD, N-acyl-phosphatidylethanolamine-hydrolyzing phospholipase D (Q6IQ20; physiological direction left-to-right; by similarity); GDPD3, Lysophospholipase D GDPD3 (Q7L5L3; physiological direction left-to-right; experimental; PMID:27637550); GDPD1, Lysophospholipase D GDPD1 (Q8N9F7; physiological direction left-to-right; experimental; PMID:27637550)
- Mus musculus (Mouse): Napepld, N-acyl-phosphatidylethanolamine-hydrolyzing phospholipase D (Q8BH82; physiological direction left-to-right; experimental; PMID:14634025); Gdpd3, Lysophospholipase D GDPD3 (Q99LY2; physiological direction left-to-right; experimental; PMID:27637550); Gdpd1, Lysophospholipase D GDPD1 (Q9CRY7; physiological direction left-to-right; experimental; PMID:27637550)
- Bos taurus (Bovine): NAPEPLD, N-acyl-phosphatidylethanolamine-hydrolyzing phospholipase D (Q58CN9; physiological direction left-to-right; by similarity)
- Pongo abelii (Sumatran orangutan) (Pongo pygmaeus abelii): NAPEPLD, N-acyl-phosphatidylethanolamine-hydrolyzing phospholipase D (Q5RCU3; physiological direction left-to-right; by similarity)
- Rattus norvegicus (Rat): Gdpd1, Lysophospholipase D GDPD1 (Q0VGK4; physiological direction left-to-right; by similarity); Napepld, N-acyl-phosphatidylethanolamine-hydrolyzing phospholipase D (Q769K2; physiological direction left-to-right; by similarity)

Literature: PMID:27637550, PMID:14634025
